Pdgfa (MGI:MGI:97527)
GO-CAM causal activity model. Organism: Mus musculus.

Annotated activities:
- Pdgfa has collagen binding [GO_REF:0000008]
- Pdgfa acts causally upstream of or within hair follicle development (results in development of hair follicle) [PMID 10331973]
- Pdgfa acts causally upstream of or within positive regulation of cell population proliferation [GO_REF:0000008, PMID 10331973]
- Pdgfa acts causally upstream of or within skin development (results in development of dermis) [PMID 10331973]
- Pdgfa acts causally upstream of or within angiogenesis [PMID 12101409]
- Pdgfa acts causally upstream of or within animal organ morphogenesis [PMID 14522834]
- Pdgfa acts causally upstream of or within actin cytoskeleton organization [PMID 12176888]
- Pdgfa acts causally upstream of or within lung alveolus development (results in development of alveolar septum) [PMID 11803579]
- Pdgfa acts causally upstream of or within cell projection assembly [PMID 12176888]
- Pdgfa acts causally upstream of or within lung alveolus development [PMID 23938297]
- Pdgfa acts causally upstream of or within positive regulation of mesenchymal cell proliferation (occurs in skin) [PMID 10331973]
- Pdgfa acts causally upstream of or within positive regulation of mesenchymal cell proliferation (occurs in hair follicle) [PMID 10331973]
- Pdgfa acts causally upstream of or within digestive tract development [PMID 23938297]
- Pdgfa acts causally upstream of or within bone development [PMID 23938297]
- Pdgfa acts causally upstream of or within regulation of peptidyl-tyrosine phosphorylation [PMID 11940581]
- Pdgfa acts causally upstream of or within regulation of branching involved in salivary gland morphogenesis by epithelial-mesenchymal signaling [PMID 18559345]
- Pdgfa acts causally upstream of or within positive regulation of mesenchymal cell proliferation (occurs in dermis papillary layer) [PMID 10331973]
- Pdgfa acts causally upstream of or within positive regulation of mesenchymal cell proliferation (occurs in dermis) [PMID 10331973]
Other statements:
- Pdgfa (located in microvillus) [PMID 12101409]